F12 (MGI:MGI:1891012)
Organism: Mus musculus
Type: Gene Ontology causal activity model

Annotated activities:
- F12 acts causally upstream of or within blood coagulation [mutant phenotype: PMID 15351846]
- F12 has peptidase activity [mutant phenotype: PMID 15351846]
Other statements:
- F12 (located in extracellular region) [mutant phenotype: PMID 15351846]